EC 5.3.4.1: protein disulfide-isomerase (BRENDA) (part 11 of 20)
Reaction: catalyses the rearrangement of -S-S- bonds in proteins

Source tissue (continued):
- HeLa cell (transiently transfected with human wild-type US2, wild-type US11, or different cysteine mutants of US2 and US11); Homo sapiens [Lee 2010a]
- hemolymph (female tick); Haemaphysalis longicornis [Liao 2007]
- HL-60 cell; Homo sapiens [Haefliger 2011]
- HT-22 cell; Mus musculus [Okada 2016]
- HT-29 cell; Homo sapiens [Kaetzel 1987]
- human umbilical vein endothelial cell; Homo sapiens [van Nispen Tot Pannerden 2009]
- HUVEC cell; Homo sapiens [Versteeg 2007, van Nispen Tot Pannerden 2009]
- ileum (PDIp is exclusively expressed in Paneth cells); Mus musculus [Fu 2009b]
- integument; Angiostrongylus cantonensis [Liu 2012]
- intestinal epithelium; Mus musculus [Park 2009]
- intestinal epithelium (intestinal secretory epithelial cell); Mus musculus [Park 2009]
- intestine; Mus musculus [Park 2009]
- kidney; Ovis aries, Mus musculus, Homo sapiens [Brockway 1982, Fu 2009b, Chawsheen 2019]
- kidney (activities in adult tissues are only 10-40% of those found in newborn); Rattus norvegicus [Brockway 1982]
- kidney (expression of ERp27); Homo sapiens [Alanen 2006]
- larva; Haemaphysalis longicornis, Angiostrongylus cantonensis [Liao 2007, Liu 2012]
- leaf; Arabidopsis thaliana, Glycine max, Populus trichocarpa x Populus deltoides [Shimada 2007, Kamauchi 2008, Yuen 2016, Tominaga 2018, Selles 2017]
- leaf (52 kDa isoform); Arabidopsis thaliana [Lu 2008a]
- leaf (trifoliolate center leaves); Glycine max [Iwasaki 2009]
- leaf (trifoliolate leaves); Glycine max [Wadahama 2007]
- left ventricle; Mus musculus [Tian 2009]
- liver; Homo sapiens, Rattus norvegicus, Bos taurus [Kaetzel 1987, Lambert 1985, Hillson 1984, Lambert 1984, Lambert 1983, Mills 1983, Lambert 1982, Hillson 1980, Hawkins 1976, Bourdi 1995, Gilbert 1991, Rowling 1994, Ibbetson 1976, Morjana 1991, Hawkins 1991, Drazic 1977, Mandel 1993, Horiuchi 1989, Ohba 1977, Bellisola 2004, Wilkinson 2004, Liu 2004, Ado 2006, Kimura 2008, Persson 2008]
- liver; further papers [Lahav 2009, Fernandes 2011, Dickerhof 2011, Taylor 2011]
- liver (activities in adult tissues are only 10-40% of those found in newborn); Rattus norvegicus [Brockway 1982]
- liver (highest activity of tissues tested); Rattus norvegicus, Ovis aries [Brockway 1982]
- liver (low expression level of PDIp); Mus musculus [Fu 2009b]
- liver (primary expression of PDIA3); Salmo salar [Huang 2009]
- lung; Ovis aries, Rattus norvegicus, Homo sapiens, Mus musculus [Brockway 1982, Zhang 2006, Denisov 2009, Fu 2009b]
- lung (activities in adult tissues are only 10-40% of those found in newborn); Rattus norvegicus [Brockway 1982]
- lung (expression of ERp27); Homo sapiens [Alanen 2006]
- lung cancer cell (TXNDC5 is highly expressed in patient-derived lung cancer specimens, immunohistochemic analysis); Homo sapiens [Chawsheen 2019]
- lung squamous cell carcinoma cell; Homo sapiens [Chawsheen 2019]
- lymphocyte; Mus musculus, Homo sapiens [Hahm 2013]
- lymphocyte (enzyme activity increases in response to polyclonal activation by bacterial lipopolysaccharide. Induction of the enzyme is closely coupled to the final stages of differentiation to plasma cells); Mus musculus [Paver 1988a]
- McA-RH7777 cell; Rattus norvegicus [Wang 2015]
- MCF-7 cell; Homo sapiens [Schultz-Norton 2006, Fu 2008]
- MDA-MB-231 cell; Homo sapiens [Schultz-Norton 2006]
- MEG-01 cell; Mus musculus [Sobierajska 2014]
- megakaryocyte cell line; Mus musculus [Sobierajska 2014]
- melanocyte; Homo sapiens [Lovat 2008]
- microvascular endothelial cell; Rattus norvegicus [Zhang 2006]
- midgut (female tick); Haemaphysalis longicornis [Liao 2007]
- monocyte; Mus musculus, Homo sapiens [Hahm 2013]
- muscle (activities in adult tissues are only 10-40% of those found in newborn); Rattus norvegicus [Brockway 1982]
- mycelium; Humicola insolens [Sugiyama 1993, Kajino 1998]
- myeloid leukemia cell; Homo sapiens [Haefliger 2011]
- myocardium; Mus musculus [Tian 2009]
- nephridium (wall); Schistosoma mansoni [Finken 1994]
- neuroblastoma cell; Homo sapiens [Xu 2013]
- neutrophil; Mus musculus, Homo sapiens [Hahm 2013]
- NS0 cell; Mus musculus [Hayes 2010]
- NS0 cell (NS0/2N2 cell); Mus musculus [Hayes 2010]
- NS0 cell (NS0/40 cell); Mus musculus [Hayes 2010]
- nymph; Haemaphysalis longicornis [Liao 2007]
- ovary (female tick, high expression of HlPDI-1); Haemaphysalis longicornis [Liao 2007]
- pancreas; Ovis aries, Homo sapiens, Canis lupus familiaris [Brockway 1982, Freedman 1989a, Paver 1988b, Freedman 1989b, Desilva 1996, Kaderbhai 1985, Maattanen 2006, Fu 2009a, Fu 2009b]
- pancreas (PDIp); Homo sapiens [Gruber 2006]
- pancreas (high expression of ERp27); Homo sapiens [Alanen 2006]
- pancreas (highly expressed in pancreatic acinar cells); Homo sapiens [Fu 2011]
- pancreas (pancreas-specific enzyme); Homo sapiens [Fu 2010]
- pancreas (pancreas-specific protein disulfide isomerase, PDIp, specific expression in pancreatic acinar cells, high expression level of PDIp); Mus musculus [Fu 2009b]
- pancreas (tissue-specific expression of PDI); Homo sapiens [Wilkinson 2004]
- PC-12 cell; Rattus norvegicus [Kaplan 2015]
- pituitary gland; Mus musculus, Homo sapiens, Rattus norvegicus [Okada 2010]
- placenta; Homo sapiens [Kaetzel 1987, Tsibris 1989]
- plasma; Homo sapiens [Raturi 2008]
- platelet; Homo sapiens [Swiatkowska 2008]
- platelet (on the extracellular surface of both nonactivated and thrombin-activated platelets. Enzyme is released by vesiculation from activated platelets); Homo sapiens [Chen 1995]
- pulmonary artery; Rattus norvegicus [Zhang 2006]
- RAW-264.7 cell; Mus musculus [Zhou 2008]
- red muscle (low expression level of PDIA3); Salmo salar [Huang 2009]
- RNK-16 cell (an NK cell-like leukemia cell line); Rattus norvegicus [Tamang 2009]
- root; Glycine max, Arabidopsis thaliana [Wadahama 2007, Yuen 2016, Yuen 2017]
- root apical meristem; Arabidopsis thaliana [Yuen 2016]
- root tip; Arabidopsis thaliana [Yuen 2017]
- root tip (high expression); Arabidopsis thaliana [Cho 2011]
- rosette leaf; Arabidopsis thaliana [Yuen 2017]
- RPAEC cell; Rattus norvegicus [Zhang 2006]
- RPMEC cell; Rattus norvegicus [Zhang 2006]
- salivary gland; Amblyomma variegatum, Homo sapiens [Knizetova 2006, Chawsheen 2019]
- salivary gland (female tick, high expression of HlPDI-1); Haemaphysalis longicornis [Liao 2007]
- salivary gland (female tick, high expression of HlPDI-2); Haemaphysalis longicornis [Liao 2007]
- salivary gland (female tick, high expression of HlPDI-3); Haemaphysalis longicornis [Liao 2007]
- schizont; Plasmodium falciparum [Mahajan 2006]
- seed; Triticum aestivum [De Azevedo 1984, Kimura 2015]
- seed (52 kDa isoform); Arabidopsis thaliana [Lu 2008a]
- seed (changes in the levels of PDIS-1 and PDIS-2 during seed development, overview); Glycine max [Wadahama 2007]
- seed (high expression); Arabidopsis thaliana [Cho 2011]
- seedling; Arabidopsis thaliana [Yuen 2017]
- SH-SY5Y cell; Homo sapiens [Xu 2013]
- shoot; Arabidopsis thaliana [Yuen 2016]
- shoot apical meristem; Arabidopsis thaliana [Yuen 2016, Yuen 2017]
- silique; Arabidopsis thaliana [Cho 2011, Yuen 2017]
- skin; Homo sapiens [Myllylä 1983]
- skin (activities in adult tissues are only 10-40% of those found in newborn); Rattus norvegicus [Brockway 1982]
- skin fibroblast; Homo sapiens [Popielarski 2018]
- skin fibroblast (cultured, confluent); Homo sapiens [Kivirikko 1987]
- slow muscle (low expression level of PDIA3); Salmo salar [Huang 2009]
- small cell lung cancer cell; Homo sapiens [Chawsheen 2019]
- small intestine; Homo sapiens [Chawsheen 2019]
- sperm (head); Mus musculus [Ellerman 2006]
- spermatozoon (epididymal caput, corpus, and cauda sperm, isozymes PDIA3 and PDI-P5. PDI-P5 is downregulated from the epididymal corpus to cauda sperm, while PDIA3 is constitutively expressed); Sus scrofa [Akama 2010]
- spinal cord; Mus musculus, Homo sapiens, Rattus norvegicus [Walker 2010b]
- spinal cord (lumbar, segments); Homo sapiens [Walker 2010a]
- spleen; Ovis aries [Brockway 1982]
- spleen (activities in adult tissues are only 10-40% of those found in newborn); Rattus norvegicus [Brockway 1982]
- spleen (expression of ERp27); Homo sapiens [Alanen 2006]
- spleen (low expression level of PDIp); Mus musculus [Fu 2009b]
- sporozoite; Plasmodium falciparum [Mahajan 2006]
- stem; Glycine max [Wadahama 2007]
- stem (52 kDa isoform); Arabidopsis thaliana [Lu 2008a]
- stomach; Homo sapiens [Chawsheen 2019]
- stomach (specific expression of PDIp in gastric chief cells, high expression level of PDIp); Mus musculus [Fu 2009b]
- T-lymphocyte; Rattus norvegicus, Mus musculus [Tamang 2009]
- tachyzoite; Neospora caninum [Mueller 2008]
- tendon (activities in adult tissues are only 10-40% of those found in newborn); Rattus norvegicus [Brockway 1982]
- tendon (embryonal); Gallus gallus [Brockway 1984, Myllylä 1983, Kivirikko 1987]
- testis (testis-specific isozyme PDILT); Mus musculus [van Lith 2005]
- thymus (expression of ERp27); Homo sapiens [Alanen 2006]
- trachea (male ticks); Amblyomma variegatum [Knizetova 2006]
- U-937 cell; Homo sapiens [Haefliger 2011]
- U2-OS cell; Homo sapiens [Schultz-Norton 2006]
- umbilical vein endothelial cell; Homo sapiens [Tian 2009]
- uterus (high expression level of PDIp); Mus musculus [Fu 2009b]
- uterus (localized in the hypodermis and uterus wall of female adults); Angiostrongylus cantonensis [Liu 2012]
- vascular endothelial cell (pulmonary); Rattus norvegicus [Zhang 2006]
- vascular smooth muscle cell; Oryctolagus cuniculus [Pescatore 2012]
- venom duct; Conus amadis [Gowd 2007]
- white muscle (very low expression level of PDIA3); Salmo salar [Huang 2009]
- WI-38 cell (SV40 transformed, cultured, confluent, weak activity); Homo sapiens [Kivirikko 1987]
- WM-266-4 cell; Homo sapiens [Lovat 2008]

References:
[Kaetzel 1987] Kaetzel, C.S.; Rao, C.K.; Lamm, M.E. Protein disulphide-isomerase from human placenta and rat liver (1987), Biochem. J., 241, 39-47.
[Lambert 1985] Lambert, N.; Freedman, R.B. The latency of rat liver microsomal protein disulphide-isomerase (1985), Biochem. J., 228, 635-645.
[Hillson 1984] Hillson, D.A.; Lambert, N.; Freedman, R.B. Formation and isomerization of disulfide bonds in proteins: protein disulfide-isomerase (1984), Methods Enzymol., 107, 281-294.
[Lambert 1984] Lambert, N.; Freedman, R.B. Chemical modification of essential residues in purified rat liver protein disulphide-isomerase (1984), Biochem. Soc. Trans., 12, 1042.
[De Azevedo 1984] De Azevedo, G.M.V.; Brockway, B.E.; Freedman, R.B.; Greenwell, P.; Roden, L.T. Protein disulphide-isomerase of mature and developing wheat (1984), Biochem. Soc. Trans., 12, 1043.
[Brockway 1984] Brockway, B.E.; Freedman, R.B. Protein disulphide-isomerase of chick-embryo tendon (1984), Biochem. J., 219, 51-59.
[Lambert 1983] Lambert, N.; Freedman, R.B. Structural properties of homogeneous protein disulphide-isomerase from bovine liver purified by a rapid high-yielding procedure (1983), Biochem. J., 213, 225-234.
[Mills 1983] Mills, E.N.C.; Lambert, N.; Freedman, R.B. Identification of protein disulphide-isomerase as a major acidic polypeptide in rat liver microsomal membranes (1983), Biochem. J., 213, 245-248.
[Lambert 1982] Lambert, N.; Freedman, R.B. Modified procedure for rapid purification of protein disulphide-isomerase from bovine liver (1982), Biochem. Soc. Trans., 10, 113-114.
[Brockway 1982] Brockway, B.E.; Foster, S.J.; Freedman, R.B.; Hillson, D.A. The distribution of protein disulphide-isomerase activity in mammalian tissues (1982), Biochem. Soc. Trans., 10, 115-116.
[Hillson 1980] Hillson, D.A.; Freedman, R.B. Resolution of protein disulphide-isomerase and glutathione-insulin transhydrogenase activities by covalent chromatography (1980), Biochem. J., 191, 373-388.
[Hawkins 1976] Hawkins, H.C.; Freedman, R.B. Thiol-protein disulphide oxidoreductases. Differences between protein disulphide-isomerase and glutathione-insulin transhydrogenase activities in ox liver (1976), Biochem. J., 159, 385-393.
[Paver 1988a] Paver, J.L.; Freedman, R.B.; Parkhouse, R.M.E. Induction of protein disulphide-isomerase during lymphocyte activation and maturation (1988), Biochem. Soc. Trans., 16, 56.
[Freedman 1989a] Freedman, R.B. Protein disulfide isomerase: multiple roles in the modification of nascent secretory proteins (1989), Cell, 57, 1069-1072.
[Chen 1995] Chen, K.; Detwiler, T.C.; Essex, D.W. Characterization of protein disulfide isomerase released from activated platelets (1995), Br. J. Haematol., 90, 425-431.
[Bourdi 1995] Bourdi, M.; Demady, D.; Martin, J.L.; Jabbour, S.K.; Martin, B.M.; George, J.W.; Pohl, L.R. cDNA cloning and baculovirus expression of the human liver endoplasmic reticulum P58: characterization as a protein disulfide isomerase isoform, but not as a protease or a carnitine acyltransferase (1995), Arch. Biochem. Biophys., 323, 397-403.
[Gilbert 1991] Gilbert, H.F.; Kruzel, M.L.; Lyles, M.M.; Harper, J.W. Expression and purification of recombinant rat protein disulfide isomerase from Escherichia coli (1991), Protein Expr. Purif., 2, 194-198.
[Paver 1988b] Paver, J.L.; Freedman, R.B.; Hortsch, M.; Meyer, D. Specific release of protein disulphide-isomerase from pancreatic microsomal membranes (1988), Biochem. Soc. Trans., 16, 58.
[Rowling 1994] Rowling, P.J.E.; McLaughlin, S.H.; Pollock, G.S.; Freedman, R.B. A single purification procedure for the major resident proteins of the ER lumen: endoplasmin, BiP, calreticulin, and protein disulfide isomerase (1994), Protein Expr. Purif., 5, 331-336.
[Sugiyama 1993] Sugiyama, H.; Idekoba, C.; Kajino, T.; Hoshino, F.; Asami, O.; Yamada, Y.; Udaka, S. Purification of protein disulfide isomerase from a thermophilic fungus (1993), Biosci. Biotechnol. Biochem., 57, 1704-1707.
[Finken 1994] Finken, M.; Sobek, A.; Symmons, P.; Kunz, W. Characterization of the complete protein disulfide isomerase gene of Schistosoma mansoni and identification of the tissue of its expression (1994), Mol. Biochem. Parasitol., 640, 135-144.
[Freedman 1989b] Freedman, R.B.; Bulleid, N.J.; Hawkins, H.C.; Paver, J.L. Role of protein disulphide-isomerase in the expression of native proteins (1989), Biochem. Soc. Symp., 55, 167-192.
[Ibbetson 1976] Ibbetson, A.L.; Freedman, R.B. Thiol-protein disulphide oxidoreductases. Assay of microsomal membrane-bound glutathione-insulin transhydrogenase and comparison with protein disulphide-isomerase (1976), Biochem. J., 159, 377-384.
[Morjana 1991] Morjana, N.A.; Gilbert, H.F. Effect of protein and peptide inhibitors on the activity of protein disulfide isomerase (1991), Biochemistry, 30, 4985-4990.
[Desilva 1996] Desilva, M.G.; Lu, J.; Donadel, G.; Modi, W.S.; Xie, H.; Notkins, A.L.; Lan, M.S. Characterization and chromosomal localization of a new protein disulfide isomerase, PDIp, highly expressed in human pancreas (1996), DNA Cell Biol., 15, 9-16.
[Myllylä 1983] Myllylä, R.; Koivu, J.; Pihlajaniemi, T.; Kivirikko, K.I. Protein disulphide-isomerase activity in various cells synthesizing collagen (1983), Eur. J. Biochem., 134, 7-11.
[Hawkins 1991] Hawkins, H.C.; Freedman, R.B. The reactivities and ionization properties of the active-site dithiol groups of mammalian protein disulphide-isomerase (1991), Biochem. J., 275, 335-339.
[Kajino 1998] Kajino, T.; Miyazaki, C.; Asami, O.; Hirai, M.; Yamada, Y.; Udaka, S. Thermophilic fungal protein disulfide isomerase (1998), Methods Enzymol., 290, 50-59.
[Kaderbhai 1985] Kaderbhai, M.A.; Austen, B.M. Studies on the formation of intrachain disulphide bonds in newly biosynthesised bovine prolactin (1985), Eur. J. Biochem., 153, 167-178.
[Drazic 1977] Drazic, M.; Cottrell, R.C. Some properties of the membrane-bound and solubilised forms of the protein disulphide isomerase of rat liver microsomes (1977), Biochim. Biophys. Acta, 484, 476-485.
[Mandel 1993] Mandel, R.; Ryser, H.J.P.; Ghani, F.; Wu, M.; Peak, D. Inhibition of a reductive function of the plasma membrane by bacitracin and antibodies against protein disulfide-isomerase (1993), Proc. Natl. Acad. Sci. USA, 90, 4112-4116.
[Tsibris 1989] Tsibris, J.C.M.; Hunt, L.T.; Ballejo, G.; Barker, W.C.; Toney, L.J.; Spellacy, W.N. Selective inhibition of protein disulfide isomerase by estrogens (1989), J. Biol. Chem., 264, 13967-13970.
[Horiuchi 1989] Horiuchi, R.; Yamauchi, K.; Hayashi, H.; Koya, S.; Takeuchi, Y.; Kato, K.; Kobayashi, M.; Takikawa, H. Purification and characterization of 55-kDa protein with 3,5,3'-triiodo-L-thyronine-binding activity and protein disulfide-isomerase activity from beef liver membrane (1989), Eur. J. Biochem., 183, 529-538.
[Ohba 1977] Ohba, H.; Harano, T.; Omura, T. Presence of two different types of protein-disulphide isomerase on cytoplasmic and luminal surfaces of endoplasmic reticulum of rat liver (1977), Biochem. Biophys. Res. Commun., 77, 830-836.
[Kivirikko 1987] Kivirikko, K.I.; Myllylä, R. Recent developments in posttranslational modification: intracellular processing (1987), Methods Enzymol., 144, 96-114.
[Bellisola 2004] Bellisola, G.; Fracasso, G.; Ippoliti, R.; Menestrina, G.; Rosen, A.; Solda, S.; Udali, S.; Tomazzolli, R.; Tridente, G.; Colombatti, M. Reductive activation of ricin and ricin A-chain immunotoxins by protein disulfide isomerase and thioredoxin reductase (2004), Biochem. Pharmacol., 67, 1721-1731.
[Wilkinson 2004] Wilkinson, B.; Gilbert, H.F. Protein disulfide isomerase (2004), Biochim. Biophys. Acta, 1699, 35-44.
[Liu 2004] Liu, X.W.; Sok, D.E. Inactivation of protein disulfide isomerase by alkylators including alpha,beta-unsaturated aldehydes at low physiological pHs (2004), Biol. Chem., 385, 633-637.
[van Lith 2005] van Lith, M.; Hartigan, N.; Hatch, J.; Benham, A.M. PDILT, a divergent testis-specific protein disulfide isomerase with a non-classical SXXC motif that engages in disulfide-dependent interactions in the endoplasmic reticulum (2005), J. Biol. Chem., 280, 1376-1383.
[Maattanen 2006] Maattanen, P.; Kozlov, G.; Gehring, K.; Thomas, D.Y. ERp57 and PDI: multifunctional protein disulfide isomerases with similar domain architectures but differing substrate-partner associations (2006), Biochem. Cell Biol., 84, 881-889.
[Ado 2006] Ado, K.; Takeda, N.; Kikuchi, M.; Taniguchi, Y. The pressure effect on the structure and functions of protein disulfide isomerase (2006), Biochim. Biophys. Acta, 1764, 586-592.
[Ellerman 2006] Ellerman, D.A.; Myles, D.G.; Primakoff, P. A role for sperm surface protein disulfide isomerase activity in gamete fusion: evidence for the participation of ERp57 (2006), Dev. Cell, 10, 831-837.
[Zhang 2006] Zhang, L.M.; St Croix, C.; Cao, R.; Wasserloos, K.; Watkins, S.C.; Stevens, T.; Li, S.; Tyurin, V.; Kagan, V.E.; Pitt, B.R. Cell-surface protein disulfide isomerase is required for transnitrosation of metallothionein by S-nitroso-albumin in intact rat pulmonary vascular endothelial cells (2006), Exp. Biol. Med., 231, 1507-1515.
[Mueller 2008] Mueller, J.; Naguleswaran, A.; Mueller, N.; Hemphill, A. Neospora caninum: Functional inhibition of protein disulfide isomerase by the broad-spectrum anti-parasitic drug nitazoxanide and other thiazolides (2008), Exp. Parasitol., 118, 80-88.
[Wadahama 2007] Wadahama, H.; Kamauchi, S.; Ishimoto, M.; Kawada, T.; Urade, R. Protein disulfide isomerase family proteins involved in soybean protein biogenesis (2007), FEBS J., 274, 687-703.
[Knizetova 2006] Knizetova, P.; Vancova, I.; Kocakova, P.; Slovak, M.; Proost, P.; Kopacek, J. New member of the protein disulfide isomerase (PDI) family identified in Amblyomma variegatum tick (2006), Insect Biochem. Mol. Biol., 36, 943-953.
[Liao 2007] Liao, M.; Hatta, T.; Umemiya, R.; Huang, P.; Jia, H.; Gong, H.; Zhou, J.; Nishikawa, Y.; Xuan, X.; Fujisaki, K. Identification of three protein disulfide isomerase members from Haemaphysalis longicornis tick (2007), Insect Biochem. Mol. Biol., 37, 641-654.
[Mahajan 2006] Mahajan, B.; Noiva, R.; Yadava, A.; Zheng, H.; Majam, V.; Mohan, K.V.; Moch, J.K.; Haynes, J.D.; Nakhasi, H.; Kumar, S. Protein disulfide isomerase assisted protein folding in malaria parasites (2006), Int. J. Parasitol., 36, 1037-1048.
[Alanen 2006] Alanen, H.I.; Williamson, R.A.; Howard, M.J.; Hatahet, F.S.; Salo, K.E.; Kauppila, A.; Kellokumpu, S.; Ruddock, L.W. ERp27, a new non-catalytic endoplasmic reticulum-located human protein disulfide isomerase family member, interacts with ERp57 (2006), J. Biol. Chem., 281, 33727-33738.
[Versteeg 2007] Versteeg, H.H.; Ruf, W. Tissue factor coagulant function is enhanced by protein-disulfide isomerase independent of oxidoreductase activity (2007), J. Biol. Chem., 282, 25416-25424.
[Gowd 2007] Gowd, K.H.; Krishnan, K.S.; Balaram, P. Identification of Conus amadis disulfide isomerase: minimum sequence length of peptide fragments necessary for protein annotation (2007), Mol. Biosyst., 3, 554-566.
[Schultz-Norton 2006] Schultz-Norton, J.R.; McDonald, W.H.; Yates, J.R.; Nardulli, A.M. Protein disulfide isomerase serves as a molecular chaperone to maintain estrogen receptor alpha structure and function (2006), Mol. Endocrinol., 20, 1982-1995.
[Shimada 2007] Shimada, H.; Mochizuki, M.; Ogura, K.; Froehlich, J.E.; Osteryoung, K.W.; Shirano, Y.; Shibata, D.; Masuda, S.; Mori, K.; Takamiya, K. Arabidopsis cotyledon-specific chloroplast biogenesis factor CYO1 is a protein disulfide isomerase (2007), Plant Cell, 19, 3157-3169.
[Gruber 2006] Gruber, C.W.; Cemazar, M.; Heras, B.; Martin, J.L.; Craik, D.J. Protein disulfide isomerase: the structure of oxidative folding (2006), Trends Biochem. Sci., 31, 455-464.
[Fu 2009a] Fu, X.; Zhu, B.T. Human pancreas-specific protein disulfide isomerase homolog (PDIp) is redox-regulated through formation of an inter-subunit disulfide bond (2009), Arch. Biochem. Biophys., 485, 1-9.
[Raturi 2008] Raturi, A.; Miersch, S.; Hudson, J.W.; Mutus, B. Platelet microparticle-associated protein disulfide isomerase promotes platelet aggregation and inactivates insulin (2008), Biochim. Biophys. Acta, 1778, 2790-2796.
[Lu 2008a] Lu, D.; Christopher, D.A. The effect of irradiance and redox-modifying reagents on the 52 kDa protein disulfide isomerase of Arabidopsis chloroplasts (2008), Biol. Plant., 52, 42-48.
[Lovat 2008] Lovat, P.E.; Corazzari, M.; Armstrong, J.L.; Martin, S.; Pagliarini, V.; Hill, D.; Brown, A.M.; Piacentini, M.; Birch-Machin, M.A.; Redfern, C.P. Increasing melanoma cell death using inhibitors of protein disulfide isomerases to abrogate survival responses to endoplasmic reticulum stress (2008), Cancer Res., 68, 5363-5369.
[Zhou 2008] Zhou, M.; Jacob, A.; Ho, N.; Miksa, M.; Wu, R.; Maitra, S.R.; Wang, P. Downregulation of protein disulfide isomerase in sepsis and its role in tumor necrosis factor-alpha release (2008), Crit. Care Med., 12, R100.
[Swiatkowska 2008] Swiatkowska, M.; Szymanski, J.; Padula, G.; Cierniewski, C.S. Interaction and functional association of protein disulfide isomerase with alphaVbeta3 integrin on endothelial cells (2008), FEBS J., 275, 1813-1823.
[Kamauchi 2008] Kamauchi, S.; Wadahama, H.; Iwasaki, K.; Nakamoto, Y.; Nishizawa, K.; Ishimoto, M.; Kawada, T.; Urade, R. Molecular cloning and characterization of two soybean protein disulfide isomerases as molecular chaperones for seed storage proteins (2008), FEBS J., 275, 2644-2658.
[Kimura 2008] Kimura, T.; Horibe, T.; Sakamoto, C.; Shitara, Y.; Fujiwara, F.; Komiya, T.; Yamamoto, A.; Hayano, T.; Takahashi, N.; Kikuchi, M. Evidence for mitochondrial localization of P5, a member of the protein disulphide isomerase family (2008), J. Biochem., 144, 187-196.
[Fu 2008] Fu, X.; Wang, P.; Zhu, B.T. Protein disulfide isomerase is a multifunctional regulator of estrogenic status in target cells (2008), J. Steroid Biochem. Mol. Biol., 112, 127-137.
[Persson 2008] Persson, E. Protein disulfide isomerase has no stimulatory chaperone effect on factor X activation by factor VIIa-soluble tissue factor (2008), Thromb. Res., 123, 171-176.
[Tian 2009] Tian, F.; Zhou, X.; Wikstroem, J.; Karlsson, H.; Sjoeland, H.; Gan, L.M.; Boren, J.; Akyuerek, L.M. Protein disulfide isomerase increases in myocardial endothelial cells in mice exposed to chronic hypoxia: a stimulatory role in angiogenesis (2009), Am. J. Physiol. Heart Circ. Physiol., 297, H1078-H1086.
[Fu 2010] Fu, X.M.; Zhu, B.T. Human pancreas-specific protein disulfide isomerase (PDIp) can function as a chaperone independently of its enzymatic activity by forming stable complexes with denatured substrate proteins (2010), Biochem. J., 429, 157-169.
[Akama 2010] Akama, K.; Horikoshi, T.; Sugiyama, A.; Nakahata, S.; Akitsu, A.; Niwa, N.; Intoh, A.; Kakui, Y.; Sugaya, M.; Takei, K.; Imaizumi, N.; Sato, T.; Matsumoto, R.; Iwahashi, H.; Kashiwabara, S.; Baba, T.; Nakamura, M.; Toda, T. Protein disulfide isomerase-P5, down-regulated in the final stage of boar epididymal sperm maturation, catalyzes disulfide formation to inhibit protein function in oxidative refolding of reduced denatured lysozyme (2010), Biochim. Biophys. Acta, 1804, 1272-1284.
[Hayes 2010] Hayes, N.V.; Smales, C.M.; Klappa, P. Protein disulfide isomerase does not control recombinant IgG4 productivity in mammalian cell lines (2010), Biotechnol. Bioeng., 105, 770-779.
[van Nispen Tot Pannerden 2009] van Nispen Tot Pannerden, H.E.; van Dijk, S.M.; Du, V.; Heijnen, H.F. Platelet protein disulfide isomerase is localized in the dense tubular system and does not become surface expressed after activation (2009), Blood, 114, 4738-4740.
[Walker 2010a] Walker, A.K.; Farg, M.A.; Bye, C.R.; McLean, C.A.; Horne, M.K.; Atkin, J.D. Protein disulphide isomerase protects against protein aggregation and is S-nitrosylated in amyotrophic lateral sclerosis (2010), Brain, 133, 105-116.
[Tamang 2009] Tamang, D.L.; Alves, B.N.; Elliott, V.; Redelman, D.; Wadhwa, R.; Fraser, S.A.; Hudig, D. Regulation of perforin lysis: implications for protein disulfide isomerase proteins (2009), Cell. Immunol., 255, 82-92.
[Huang 2009] Huang, T.S.; Olsvik, P.A.; Kr?vel, A.; Tung, H.S.; Torstensen, B.E. Stress-induced expression of protein disulfide isomerase associated 3 (PDIA3) in Atlantic salmon (Salmo salar L.) (2009), Comp. Biochem. Physiol. B, 154, 435-442.
[Lee 2010a] Lee, S.O.; Cho, K.; Cho, S.; Kim, I.; Oh, C.; Ahn, K. Protein disulphide isomerase is required for signal peptide peptidase-mediated protein degradation (2010), EMBO J., 29, 363-375.
[Denisov 2009] Denisov, A.Y.; Maeaettaenen, P.; Dabrowski, C.; Kozlov, G.; Thomas, D.Y.; Gehring, K. Solution structure of the bb domains of human protein disulfide isomerase (2009), FEBS J., 276, 1440-1449.
[Iwasaki 2009] Iwasaki, K.; Kamauchi, S.; Wadahama, H.; Ishimoto, M.; Kawada, T.; Urade, R. Molecular cloning and characterization of soybean protein disulfide isomerase family proteins with nonclassic active center motifs (2009), FEBS J., 276, 4130-4141.
[Okada 2010] Okada, K.; Hashimoto, S.; Imaoka, S. Biological functions of protein disulfide isomerase as a target of phenolic endocrine-disrupting chemicals (2010), J. Health Sci., 56, 1-13.
[Fu 2009b] Fu, X.M.; Dai, X.; Ding, J.; Zhu, B.T. Pancreas-specific protein disulfide isomerase has a cell type-specific expression in various mouse tissues and is absent in human pancreatic adenocarcinoma cells: implications for its functions (2009), J. Mol. Histol., 40, 189-199.
[Walker 2010b] Walker, A. Protein disulfide isomerase and the endoplasmic reticulum in amyotrophic lateral sclerosis (2010), J. Neurosci., 30, 3865-3867.
[Park 2009] Park, S.W.; Zhen, G.; Verhaeghe, C.; Nakagami, Y.; Nguyenvu, L.T.; Barczak, A.J.; Killeen, N.; Erle, D.J. The protein disulfide isomerase AGR2 is essential for production of intestinal mucus (2009), Proc. Natl. Acad. Sci. USA, 106, 6950-6955.
[Lahav 2009] Lahav, J.; Karniel, E.; Bagoly, Z.; Sheptovitsky, V.; Dardik, R.; Inbal, A. Coagulation factor XIII serves as protein disulfide isomerase (2009), Thromb. Haemost., 101, 840-844.
[Fernandes 2011] Fernandes, M.M.; Gomes, A.C.; Vasconcelos, A.; Munteanu, F.D.; Tzanov, T.; Goncalves, M.S.; End, N.; Schoening, K.U.; Guebitz, G.M.; Cavaco-Paulo, A. Protein disulphide isomerase-assisted functionalization of keratin-based matrices (2011), Appl. Microbiol. Biotechnol., 90, 1311-1321.
[Haefliger 2011] Haefliger, S.; Klebig, C.; Schaubitzer, K.; Schardt, J.; Timchenko, N.; Mueller, B.U.; Pabst, T. Protein disulfide isomerase blocks CEBPA translation and is up-regulated during the unfolded protein response in AML (2011), Blood, 117, 5931-5940.
[Dickerhof 2011] Dickerhof, N.; Kleffmann, T.; Jack, R.; McCormick, S. Bacitracin inhibits the reductive activity of protein disulfide isomerase by disulfide bond formation with free cysteines in the substrate-binding domain (2011), FEBS J., 278, 2034-2043.
[Taylor 2011] Taylor, M.; Banerjee, T.; Ray, S.; Tatulian, S.A.; Teter, K. Protein-disulfide isomerase displaces the cholera toxin A1 subunit from the holotoxin without unfolding the A1 subunit (2011), J. Biol. Chem., 286, 22090-22100.
[Fu 2011] Fu, X.; Wang, P.; Zhu, B. Characterization of the estradiol-binding site structure of human pancreas-specific protein disulfide isomerase: Indispensable role of the hydrogen bond between His278 and the estradiol 3-hydroxyl group (2011), Biochemistry, 50, 106-115.
[Hahm 2013] Hahm, E.; Li, J.; Kim, K.; Huh, S.; Rogelj, S.; Cho, J. Extracellular protein disulfide isomerase regulates ligand-binding activity of alphaMbeta2 integrin and neutrophil recruitment during vascular inflammation (2013), Blood, 121; 3789-800, S1-15.
[Pescatore 2012] Pescatore, L.A.; Bonatto, D.; Forti, F.L.; Sadok, A.; Kovacic, H.; Laurindo, F.R. Protein disulfide isomerase is required for platelet-derived growth factor-induced vascular smooth muscle cell migration, Nox1 NADPH oxidase expression, and RhoGTPase activation (2012), J. Biol. Chem., 287, 29290-29300.
[Sobierajska 2014] Sobierajska, K.; Skurzynski, S.; Stasiak, M.; Kryczka, J.; Cierniewski, C.S.; Swiatkowska, M. Protein disulfide isomerase directly interacts with beta-actin Cys374 and regulates cytoskeleton reorganization (2014), J. Biol. Chem., 289, 5758-5773.
[Cho 2011] Cho, E.J.; Yuen, C.Y.; Kang, B.H.; Ondzighi, C.A.; Staehelin, L.A.; Christopher, D.A. Protein disulfide isomerase-2 of Arabidopsis mediates protein folding and localizes to both the secretory pathway and nucleus, where it interacts with maternal effect embryo arrest factor (2011), Mol. Cells, 32, 459-475.
[Liu 2012] Liu, Q.; Yang, X.; Zhang, M.; Wang, L.; Liu, J.; Chen, J.; He, A.; Li, Z.; Wu, Z.; Zhan, X. Molecular characterization and immunolocalization of a protein disulfide isomerase from Angiostrongylus cantonensis (2012), Parasitol. Res., 110, 2501-2507.
[Xu 2013] Xu, L.R.; Liu, X.L.; Chen, J.; Liang, Y. Protein disulfide isomerase interacts with tau protein and inhibits its fibrillization (2013), PLoS ONE, 8, e76657.
[Okada 2016] Okada, K.; Fukui, M.; Zhu, B.T. Protein disulfide isomerase mediates glutathione depletion-induced cytotoxicity (2016), Biochem. Biophys. Res. Commun., 477, 495-502 .
[Popielarski 2018] Popielarski, M.; Ponamarczuk, H.; Stasiak, M.; Michalec, L.; Bednarek, R.; Studzian, M.; Pulaski, L.; Swiatkowska, M. The role of protein disulfide isomerase and thiol bonds modifications in activation of integrin subunit alpha11 (2018), Biochem. Biophys. Res. Commun., 495, 1635-1641 .
[Kimura 2015] Kimura, S.; Higashino, Y.; Kitao, Y.; Masuda, T.; Urade, R. Expression and characterization of protein disulfide isomerase family proteins in bread wheat (2015), BMC Plant Biol., 15, 73 .
[Yuen 2016] Yuen, C.Y.; Shek, R.; Kang, B.H.; Matsumoto, K.; Cho, E.J.; Christopher, D.A. Arabidopsis protein disulfide isomerase-8 is a type I endoplasmic reticulum transmembrane protein with thiol-disulfide oxidase activity (2016), BMC Plant Biol., 16, 181 .
[Tominaga 2018] Tominaga, J.; Nakahara, Y.; Horikawa, D.; Tanaka, A.; Kondo, M.; Kamei, Y.; Takami, T.; Sakamoto, W.; Unno, K.; Sakamoto, A.; Shimada, H. Overexpression of the protein disulfide isomerase AtCYO1 in chloroplasts slows dark-induced senescence in Arabidopsis (2018), BMC Plant Biol., 18, 80 .
[Wang 2015] Wang, S.; Park, S.; Kodali, V.K.; Han, J.; Yip, T.; Chen, Z.; Davidson, N.O.; Kaufman, R.J. Identification of protein disulfide isomerase 1 as a key isomerase for disulfide bond formation in apolipoprotein B100 (2015), Mol. Biol. Cell, 26, 594-604 .
[Yuen 2017] Yuen, C.Y.L.; Wang, P.; Kang, B.H.; Matsumoto, K.; Christopher, D.A. A non-classical member of the protein disulfide isomerase family, PDI7 of Arabidopsis thaliana, localizes to the cis-Golgi and endoplasmic reticulum membranes (2017), Plant Cell Physiol., 58, 1103-1117 .
[Selles 2017] Selles, B.; Zannini, F.; Couturier, J.; Jacquot, J.P.; Rouhier, N. Atypical protein disulfide isomerases (PDI) Comparison of the molecular and catalytic properties of poplar PDI-A and PDI-M with PDI-L1A (2017), PLoS ONE, 12, e0174753 .
[Kaplan 2015] Kaplan, A.; Gaschler, M.M.; Dunn, D.E.; Colligan, R.; Brown, L.M.; Palmer, A.G.; Lo, D.C.; Stockwell, B.R. Small molecule-induced oxidation of protein disulfide isomerase is neuroprotective (2015), Proc. Natl. Acad. Sci. USA, 112, E2245-E2252 .
[Chawsheen 2019] Chawsheen, H.A.; Jiang, H.; Ying, Q.; Ding, N.; Thapa, P.; Wei, Q. The redox regulator sulfiredoxin forms a complex with thioredoxin domain-containing 5 protein in response to ER stress in lung cancer cells (2019), J. Biol. Chem., 294, 8991-9006 .